Published model iJS747: Methionine Metabolism
Organism: Geobacter sulfurreducens PCA
4 reactions and 7 genes.
The model file names no subsystems; reactions are grouped by the subsystem or pathway that their identifiers have in BiGG, VMH, KEGG or MetaCyc, so a group may be only a fragment of its pathway.

- ahcys + h2o => ade + rhcys in the cytoplasm. adenosylhomocysteine nucleosidase (EC 3.2.2.9), encoded by GSU0453 or GSU1897.
- cysth-L + h2o => hcys-L + nh4 + pyr in the cytoplasm. cystathionine b-lyase (EC 4.4.1.8), encoded by GSU0944 or GSU0945.
- 5mthf + hcys-L => h + met-L + thf in the cytoplasm. methionine synthase (EC 2.1.1.13), encoded by GSU2921.
- atp + h2o + met-L => amet + pi + ppi in the cytoplasm. methionine adenosyltransferase (EC 2.5.1.6), encoded by GSU0918 or GSU1880.